Organism: Chlorobium phaeobacteroides (strain DSM 266 / SMG 266 / 2430)

Sub-pathway: lipid IV(A) from (3R)-3-hydroxytetradecanoyl-[acyl-carrier-protein] and UDP-N-acetyl-alpha-D-glucosamine
Step 1 of 6: Acyl-[acyl-carrier-protein]--UDP-N-acetylglucosamine O-acyltransferase, gene lpxA (Cpha266_2373), UniProt A1BIY4, EC 2.3.1.129
  a (3R)-hydroxyacyl-[ACP] + UDP-N-acetyl-alpha-D-glucosamine = a UDP-3-O-[(3R)-3-hydroxyacyl]-N-acetyl-alpha-D-glucosamine + holo-[ACP] [RHEA:67812]
  Location: Cytoplasm
  Evidence for the pathway: by sequence model
Step 6 of 6: Tetraacyldisaccharide 4'-kinase, gene lpxK (Cpha266_0526), UniProt A1BDV6, EC 2.7.1.130
  a lipid A disaccharide + ATP = a lipid IVA + ADP + H(+) [RHEA:67840]
  Function: Transfers the gamma-phosphate of ATP to the 4'-position of a tetraacyldisaccharide 1-phosphate intermediate (termed DS-1-P) to form tetraacyldisaccharide 1,4'-bis-phosphate (lipid IVA).
  Evidence for the pathway: by sequence model

Pathway: lipid IV(A) biosynthesis (glycolipid biosynthesis) in Chlorobium phaeobacteroides (strain DSM 266 / SMG 266 / 2430).
